Reaction: O-Acetyl-L-serine + Sulfide <-> L-Cysteine + Acetate (SABIO-RK)

Aeropyrum pernix: cysteine synthase (EC 2.5.1.47).
  - O-Acetyl-L-serine + Sulfide => Acetate + L-Cysteine; rate law Michaelis-Menten; recombinant; pH 6.7, 60 °C; concentration(Sulfide) 0.002 M, Km(O-Acetyl-L-serine) 0.028 M, concentration(unknown compound) 0.0027 mg/ml, kcat 202 s^-1, concentration(O-Acetyl-L-serine) 0.005 to 0.1 M
  - Sulfide + O-Acetyl-L-serine => L-Cysteine + Acetate; rate law Michaelis-Menten; recombinant; pH 6.7, 60 °C; concentration(O-Acetyl-L-serine) 0.02 M, Km(Sulfide) 0 to 0.0002 M, kcat 202 s^-1, concentration(unknown compound) 0.0027 mg/ml, concentration(Sulfide) 0.0002 to 0.002 M
Arabidopsis thaliana: cysteine synthase (EC 2.5.1.47), OASA1 (P47998). Source: Molecular basis of cysteine biosynthesis in plants: structural and functional analysis of O-acetylserine sulfhydrylase from Arabidopsis thaliana (PMID 16166087).
  - Sulfide + O-Acetyl-L-serine => Acetate + L-Cysteine; cofactor Pyridoxal phosphate; rate law Michaelis-Menten; recombinant; pH 7, 25 °C; Kd(O-Acetyl-L-serine) 1.84e-05 ± 2.1e-06 M, Km(O-Acetyl-L-serine) 0.0014 ± 0.0002 M, concentration(unknown compound) 4e-05 mg/ml, concentration(Sulfide) 0.001 M, Kd(L-Cysteine) 0.00072 ± 0.00013 M, kcat/Km(O-Acetyl-L-serine) 1.27e+06 M^-1 s^-1, kcat 1780 ± 280 s^-1, concentration(O-Acetyl-L-serine) 0 to 0.01 M
  - Sulfide + O-Acetyl-L-serine => Acetate + L-Cysteine; cofactor Pyridoxal phosphate
  - Sulfide + O-Acetyl-L-serine => L-Cysteine + Acetate; cofactor Pyridoxal phosphate
  - O-Acetyl-L-serine + Sulfide => L-Cysteine + Acetate; cofactor Pyridoxal phosphate
  - O-Acetyl-L-serine + Sulfide => Acetate + L-Cysteine; cofactor Pyridoxal phosphate
  - Sulfide + O-Acetyl-L-serine => L-Cysteine + Acetate; cofactor Pyridoxal phosphate; rate law Michaelis-Menten; recombinant; pH 7, 25 °C; concentration(Sulfide) 0 to 0.0015 M, concentration(unknown compound) 4e-05 mg/ml, concentration(O-Acetyl-L-serine) 0.01 M, kcat 2170 ± 240 s^-1, kcat/Km(O-Acetyl-L-serine) 9.86e+06 M^-1 s^-1, Km(Sulfide) 0.00022 ± 9e-05 M
Arabidopsis thaliana: cysteine synthase (EC 2.5.1.47), CYSD1 (Q9S6Z7). Source: Three Arabidopsis genes encoding proteins with differential activities for cysteine synthase and beta-cyanoalanine synthase (PMID 10845460).
  - O-Acetyl-L-serine + Sulfide => Acetate + L-Cysteine; cofactor Pyridoxal phosphate; rate law Hill Cooperativity; recombinant; pH 8, 30 °C; kcat/Km(O-Acetyl-L-serine) 0.06783 M^-1 s^-1, Hill constant(O-Acetyl-L-serine) 0.00451 ± 0.00011 M, concentration(O-Acetyl-L-serine) 0.0005 to 0.01 M, Hill coefficient(O-Acetyl-L-serine) 1.58 ± 0.05, concentration(Sulfide) 0.002 M, kcat 0.0003067 ± 5e-06 s^-1
  - O-Acetyl-L-serine + Sulfide => Acetate + L-Cysteine; cofactor Pyridoxal phosphate; rate law Hill Cooperativity; recombinant; pH 8, 30 °C; Hill coefficient(Sulfide) 1.27 ± 0.1, kcat 0.0003083 ± 1.617e-05 s^-1, concentration(O-Acetyl-L-serine) 0.01 M, Hill constant(Sulfide) 7e-05 ± 2e-05 M, kcat/Km(Sulfide) 4.4 M^-1 s^-1, concentration(Sulfide) 2.5e-05 to 0.002 M
Arabidopsis thaliana: cysteine synthase (EC 2.5.1.47), CYSD1 (Q9S6Z7). Source: beta-Cyanoalanine synthase is a mitochondrial cysteine synthase-like protein in spinach and Arabidopsis (PMID 10889265).
  - O-Acetyl-L-serine + Sulfide => L-Cysteine + Acetate; recombinant; pH 8, 30 °C; Km(O-Acetyl-L-serine) 0.00069 M, specific enz. activity 3.333e-06 mol s^-1 g^-1, Km(Sulfide) 0.00498 M, concentration(Sulfide) 0.004 M, concentration(O-Acetyl-L-serine) 0.0125 M
Arabidopsis thaliana: cysteine synthase (EC 2.5.1.47), CYSC1 (Q9S757). Source: Three Arabidopsis genes encoding proteins with differential activities for cysteine synthase and beta-cyanoalanine synthase (PMID 10845460).
  - Sulfide + O-Acetyl-L-serine => Acetate + L-Cysteine; cofactor Pyridoxal phosphate; rate law Hill Cooperativity; recombinant; pH 8, 30 °C; concentration(O-Acetyl-L-serine) 0.0005 to 0.01 M, Hill coefficient(O-Acetyl-L-serine) 1.29 ± 0.03, kcat 2e-06 ± 8.333e-08 s^-1, Hill constant(O-Acetyl-L-serine) 0.00803 ± 0.0004 M, kcat/Km(O-Acetyl-L-serine) 0.00025 M^-1 s^-1, concentration(Sulfide) 0.002 M
  - O-Acetyl-L-serine + Sulfide => L-Cysteine + Acetate; cofactor Pyridoxal phosphate; rate law Hill Cooperativity; recombinant; pH 8, 30 °C; Hill coefficient(Sulfide) 1.4 ± 0.06, Hill constant(Sulfide) 4e-05 ± 9e-06 M, concentration(O-Acetyl-L-serine) 0.01 M, kcat 1.5e-06 ± 6.667e-08 s^-1, concentration(Sulfide) 2.5e-05 to 0.002 M, kcat/Km(Sulfide) 0.0375 M^-1 s^-1
Arabidopsis thaliana: cysteine synthase (EC 2.5.1.47), CYSC1 (Q9S757). Source: beta-Cyanoalanine synthase is a mitochondrial cysteine synthase-like protein in spinach and Arabidopsis (PMID 10889265).
  - Sulfide + O-Acetyl-L-serine => L-Cysteine + Acetate; recombinant; pH 8, 30 °C; concentration(O-Acetyl-L-serine) 0.0125 M, specific enz. activity 6.667e-06 mol s^-1 g^-1, Km(Sulfide) 0.00824 M, concentration(Sulfide) 0.004 M, Km(O-Acetyl-L-serine) 0.03988 M
Arabidopsis thaliana: cysteine synthase (EC 2.5.1.47), CYSD2 (Q9SXS7). Source: Three Arabidopsis genes encoding proteins with differential activities for cysteine synthase and beta-cyanoalanine synthase (PMID 10845460).
  - O-Acetyl-L-serine + Sulfide => L-Cysteine + Acetate; cofactor Pyridoxal phosphate; rate law Hill Cooperativity; recombinant; pH 8, 30 °C; concentration(Sulfide) 0.002 M, Hill constant(O-Acetyl-L-serine) 0.00797 ± 0.00034 M, Hill coefficient(O-Acetyl-L-serine) 1.36 ± 0.04, kcat 1.667e-05 ± 6.667e-07 s^-1, concentration(O-Acetyl-L-serine) 0.0005 to 0.01 M, kcat/Km(O-Acetyl-L-serine) 0.002 M^-1 s^-1
  - Sulfide + O-Acetyl-L-serine => L-Cysteine + Acetate; cofactor Pyridoxal phosphate; rate law Hill Cooperativity; recombinant; pH 8, 30 °C; kcat 1.433e-05 ± 8.333e-07 s^-1, Hill coefficient(Sulfide) 1.18 ± 0.08, concentration(Sulfide) 2.5e-05 to 0.002 M, kcat/Km(Sulfide) 0.05733 M^-1 s^-1, concentration(O-Acetyl-L-serine) 0.01 M, Hill constant(Sulfide) 0.00025 ± 5e-05 M
Escherichia coli: cysteine synthase (EC 2.5.1.47).
  - Sulfide + O-Acetyl-L-serine => Acetate + L-Cysteine; rate law Michaelis-Menten; pH 7.5, 25 °C; concentration(O-Acetyl-L-serine) 0 to 0.02 M, concentration(Sulfide) 0.0025 M, kcat 88 ± 35 s^-1, kcat/Km(O-Acetyl-L-serine) 1.05e+05 ± 4.2e+04 M^-1 s^-1, Km(O-Acetyl-L-serine) 0.00084 ± 0.0001 M
  - Sulfide + O-Acetyl-L-serine => Acetate + L-Cysteine; rate law Michaelis-Menten; pH 7.5, 25 °C; concentration(Sulfide) 0 to 0.005 M, Km(Sulfide) 0.00104 ± 0.00013 M, concentration(O-Acetyl-L-serine) 0.01 M, kcat 88 ± 35 s^-1, kcat/Km(Sulfide) 1.02e+05 ± 1.7e+04 M^-1 s^-1
Escherichia coli: cysteine synthase (EC 2.5.1.47), cysM (P16703). Source: Interactions between serine acetyltransferase and O-acetylserine (thiol) lyase in higher plants--structural and kinetic properties of the free and bound enzymes (PMID 9692924).
  - O-Acetyl-L-serine + Sulfide => Acetate + L-Cysteine; rate law Hill Cooperativity; pH 7.5, 25 °C; concentration(Sulfide) 0.0025 M, Hill coefficient(O-Acetyl-L-serine) 1.1 ± 0.1, Km(O-Acetyl-L-serine) 0.00064 ± 4e-05 M, kcat 353 ± 25 s^-1, concentration(O-Acetyl-L-serine) 0 to 0.02 M, kcat/Km(O-Acetyl-L-serine) 5.5e+05 ± 4e+04 M^-1 s^-1
  - Sulfide + O-Acetyl-L-serine => L-Cysteine + Acetate; rate law Hill Cooperativity; pH 7.5, 25 °C; kcat 353 ± 25 s^-1, Km(Sulfide) 0.00058 ± 6e-05 M, Hill coefficient(Sulfide) 1.4 ± 0.1, concentration(Sulfide) 0 to 0.005 M, concentration(O-Acetyl-L-serine) 0.01 M, kcat/Km(Sulfide) 6.3e+05 ± 2e+04 M^-1 s^-1
Mimosa pudica: cysteine synthase (EC 2.5.1.47).
  - O-Acetyl-L-serine + Sulfide => L-Cysteine + Acetate; recombinant; pH 7.5, 30 °C; kcat/Km(O-Acetyl-L-serine) 2.111e+05 M^-1 s^-1, concentration(unknown compound) 0.0001 to 0.0002 mg/ml, concentration(Pyridoxal phosphate) 0.0005 M, kcat 33.56 s^-1, Km(O-Acetyl-L-serine) 0.000159 ± 2.1e-05 M, concentration(Sulfide) 0.0025 M
  - O-Acetyl-L-serine + Sulfide => Acetate + L-Cysteine; recombinant; pH 7.5, 30 °C; concentration(unknown compound) 0.0001 to 0.0002 mg/ml, kcat 32.99 s^-1, concentration(O-Acetyl-L-serine) 0.01 M, kcat/Km(Sulfide) 1.309e+05 M^-1 s^-1, concentration(Pyridoxal phosphate) 0.0005 M, Km(Sulfide) 0.000252 ± 2.5e-05 M
Solanum tuberosum: cysteine synthase (EC 2.5.1.47), PCAS-1 (Q76MX2). Source: Beta-cyanoalanine synthase and cysteine synthase from potato: molecular cloning, biochemical characterization, and spatial and hormonal regulation (PMID 11575729).
  - Sulfide + O-Acetyl-L-serine => Acetate + L-Cysteine; tissue bud; recombinant; pH 7.5; concentration(O-Acetyl-L-serine) 0 to 0.01 M, Km(O-Acetyl-L-serine) 0.00277 ± 0.000289 M, Km(Sulfide) 0.000746 ± 0.000104 M, concentration(Sulfide) 0 to 0.0025 M, specific enz. activity 0.000825 ± 6.783e-05 mol s^-1 g^-1
Solanum tuberosum: cysteine synthase (EC 2.5.1.47), PCS-2-1 (Q9FS26). Source: Beta-cyanoalanine synthase and cysteine synthase from potato: molecular cloning, biochemical characterization, and spatial and hormonal regulation (PMID 11575729).
  - O-Acetyl-L-serine + Sulfide => Acetate + L-Cysteine; tissue bud; recombinant; pH 7.5; concentration(O-Acetyl-L-serine) 0 to 0.01 M, concentration(Sulfide) 0 to 0.0025 M, Km(O-Acetyl-L-serine) 0.00183 ± 0.000204 M, specific enz. activity 0.00149 ± 0.000124 mol s^-1 g^-1, Km(Sulfide) 0.000998 ± 0.000127 M
Solanum tuberosum: cysteine synthase (EC 2.5.1.47), PCS-1 (Q9FS27). Source: Beta-cyanoalanine synthase and cysteine synthase from potato: molecular cloning, biochemical characterization, and spatial and hormonal regulation (PMID 11575729).
  - O-Acetyl-L-serine + Sulfide => L-Cysteine + Acetate; tissue bud; recombinant; pH 7.5; Km(O-Acetyl-L-serine) 0.00299 ± 0.000387 M, Km(Sulfide) 0.00157 ± 0.000193 M, concentration(O-Acetyl-L-serine) 0 to 0.01 M, specific enz. activity 0.000225 ± 1.75e-05 mol s^-1 g^-1, concentration(Sulfide) 0 to 0.0025 M
Solanum tuberosum: cysteine synthase (EC 2.5.1.47), PCAS-2 (Q9FS29). Source: Beta-cyanoalanine synthase and cysteine synthase from potato: molecular cloning, biochemical characterization, and spatial and hormonal regulation (PMID 11575729).
  - Sulfide + O-Acetyl-L-serine => L-Cysteine + Acetate; tissue bud; recombinant; pH 7.5; Km(Sulfide) 0.00152 ± 0.000162 M, concentration(O-Acetyl-L-serine) 0 to 0.01 M, specific enz. activity 7.217e-06 ± 1.817e-07 mol s^-1 g^-1, concentration(Sulfide) 0 to 0.0025 M, Km(O-Acetyl-L-serine) 0.00214 ± 0.000301 M
Spinacia oleracea: cysteine synthase (EC 2.5.1.47).
  - O-Acetyl-L-serine + Sulfide => Acetate + L-Cysteine; rate law Hill Cooperativity; recombinant; pH 7.5, 25 °C; Hill coefficient(O-Acetyl-L-serine) 1.7 ± 0.2, Km(O-Acetyl-L-serine) 0.00064 ± 7e-05 M, kcat 462 ± 16 s^-1, concentration(O-Acetyl-L-serine) 0 to 0.02 M, kcat/Km(O-Acetyl-L-serine) 7.22e+05 ± 2.5e+04 M^-1 s^-1, concentration(Sulfide) 0.0025 M
  - Sulfide + O-Acetyl-L-serine => L-Cysteine + Acetate; rate law Hill Cooperativity; recombinant; pH 7.5, 25 °C; Km(Sulfide) 0.00055 ± 4e-05 M, kcat 7.1 ± 0.3 s^-1, Hill coefficient(Sulfide) 1.9 ± 0.2, kcat/Km(Sulfide) 1.3e+04 ± 1000 M^-1 s^-1, concentration(Sulfide) 0 to 0.005 M, concentration(O-Acetyl-L-serine) 0.01 M
Spinacia oleracea: cysteine synthase (EC 2.5.1.47), CYSK (P32260). Source: beta-Cyanoalanine synthase is a mitochondrial cysteine synthase-like protein in spinach and Arabidopsis (PMID 10889265).
  - Sulfide + O-Acetyl-L-serine => L-Cysteine + Acetate; recombinant; pH 8, 30 °C; Km(Sulfide) 0.00173 M, Km(O-Acetyl-L-serine) 0.00193 M, concentration(Sulfide) 0.004 M, specific enz. activity 0.009117 mol s^-1 g^-1, concentration(O-Acetyl-L-serine) 0.0125 M
Spinacia oleracea: cysteine synthase (EC 2.5.1.47), CYSK (P32260). Source: Purification and characterization of O-acetylserine (thiol) lyase from spinach chloroplasts (PMID 1375015).
  - O-Acetyl-L-serine + Sulfide => Acetate + L-Cysteine; tissue leaf; rate law Michaelis-Menten; pH 7.5, 25 °C; concentration(O-Acetyl-L-serine) 0 to 0.01 M, Km(O-Acetyl-L-serine) 0.0013 M, concentration(Sulfide) 0.001 M
  - Sulfide + O-Acetyl-L-serine => Acetate + L-Cysteine; tissue leaf; rate law Michaelis-Menten; pH 7.5, 25 °C; concentration(Sulfide) 0 to 0.001 M, Km(Sulfide) 0.00025 M, concentration(O-Acetyl-L-serine) 0.01 M
Spinacia oleracea: cysteine synthase (EC 2.5.1.47), CYSK (P32260). Source: Interactions between serine acetyltransferase and O-acetylserine (thiol) lyase in higher plants--structural and kinetic properties of the free and bound enzymes (PMID 9692924).
  - O-Acetyl-L-serine + Sulfide => Acetate + L-Cysteine; rate law Hill Cooperativity; recombinant; pH 7.5, 25 °C; Hill coefficient(Sulfide) 1.5 ± 0.1, concentration(O-Acetyl-L-serine) 0.01 M, Km(Sulfide) 0.00037 ± 3e-05 M, kcat 462 ± 16 s^-1, concentration(Sulfide) 0 to 0.005 M, kcat/Km(Sulfide) 1.24e+06 ± 5e+04 M^-1 s^-1
Spinacia oleracea: cysteine synthase (EC 2.5.1.47), CYSK (P32260), SAT1 (Q42588). Source: Interactions between serine acetyltransferase and O-acetylserine (thiol) lyase in higher plants--structural and kinetic properties of the free and bound enzymes (PMID 9692924).
  - O-Acetyl-L-serine + Sulfide => Acetate + L-Cysteine; rate law Hill Cooperativity; recombinant; pH 7.5, 25 °C; kcat 7.1 ± 0.3 s^-1, concentration(Sulfide) 0.0025 M, concentration(O-Acetyl-L-serine) 0 to 0.02 M, kcat/Km(O-Acetyl-L-serine) 1700 ± 100 M^-1 s^-1, Hill coefficient(O-Acetyl-L-serine) 1.1 ± 0.1, Km(O-Acetyl-L-serine) 0.00428 ± 0.00053 M
Spinacia oleracea: cysteine synthase (EC 2.5.1.47), Q00834. Source: beta-Cyanoalanine synthase is a mitochondrial cysteine synthase-like protein in spinach and Arabidopsis (PMID 10889265).
  - Sulfide + O-Acetyl-L-serine => L-Cysteine + Acetate; recombinant; pH 8, 30 °C; Km(O-Acetyl-L-serine) 0.00148 M, specific enz. activity 0.0411 mol s^-1 g^-1, concentration(O-Acetyl-L-serine) 0.0125 M, Km(Sulfide) 0.00099 M, concentration(Sulfide) 0.004 M
Spinacia oleracea: cysteine synthase (EC 2.5.1.47), CYSC (Q43153). Source: beta-Cyanoalanine synthase is a mitochondrial cysteine synthase-like protein in spinach and Arabidopsis (PMID 10889265).
  - Sulfide + O-Acetyl-L-serine => Acetate + L-Cysteine; recombinant; pH 8, 30 °C; Km(Sulfide) 0.00357 M, concentration(O-Acetyl-L-serine) 0.0125 M, concentration(Sulfide) 0.004 M, Km(O-Acetyl-L-serine) 0.01448 M, specific enz. activity 6.667e-06 mol s^-1 g^-1
Trypanosoma cruzi: cystathionine beta-synthase (EC 4.2.1.22), CBS5 (Q9BH24), CBS6 (Q9BKB2). Source: Characterization of transsulfuration and cysteine biosynthetic pathways in the protozoan hemoflagellate, Trypanosoma cruzi. Isolation and molecular characterization of cystathionine beta-synthase and serine acetyltransferase from Trypanosoma (PMID 11106665).
  - Sulfide + O-Acetyl-L-serine => Acetate + L-Cysteine; tissue epimastigote; recombinant; specific enz. activity 7.417e-05 ± 2.9e-05 katal g^-1, Km(O-Acetyl-L-serine) 0.0049 M, Km(Sulfide) 0.0041 M